Pathway figure: HSP90 inhibitor 17-DMAG exerts anticancer effects against gastric cancer cells principally by altering oxidant-antioxidant balance
Paper: HSP90 inhibitor 17-DMAG exerts anticancer effects against gastric cancer cells principally by altering oxidant-antioxidant balance. Jeong Goo Kim, et al. Oncotarget. 2017 Aug 22;8(34):56473-56489. PMC5593576, F9
Possible Homo sapiens genes, matched automatically to the figure's text: TRAP1, HSP90B1, HSP90AB1

Caption: The anticancer mechanisms of 17-DMAG includes canonical and noncanonical pathways. In canonical pathway, 17-DMAG inhibits ATPase activity of HSP90 which stabilizes numerous oncoproteins. The client proteins which are not stabilized by HSP00 are degraded by the proteasome. In noncanonical pathway, 17-DMAG exerts its anticancer effects by altering oxidant-antioxidant balance which includes elevating ROS levels while decreasing the levels of antioxidant enzymes. The elevated ROS generation by 17-DMAG can be attributed to its quinone ring-bearing structure, which eventually forms ROS-generating radicals after reacting with flavin-containing reductases and ascorbates. In addition, HSP90 inhibition by 17-DMAG could induce ROS production, possibly as a consequence of elevated ER stress. Abbreviations: ER, Endoplasmic reticulum; HSP90, Heat shock protein 90; ROS, Reactive oxygen species.
